# Cytosol;Equatorial segment
Organism: Homo sapiens
Source: HPA subcellular, additional location

Members (2):
- EFHC1, SPMIP6